MNXR116060: 3-methyl-2-oxobutanoate dehydrogenase [(S)-2-methylbutanoyl-transferring)

Reaction: an [apo BCAA dehydrogenase E2 protein] N6-S-[2-methylbutanoyl]dihydrolipoyl-L-lysine + CO2 = (S)-3-methyl-2-oxopentanoate + H(+) + a [BCAA dehydrogenase E2 protein] N6-lipoyl-L-lysine
Mass and charge balanced.
Compounds:
- an [apo BCAA dehydrogenase E2 protein] N6-S-[2-methylbutanoyl]dihydrolipoyl-L-lysine (MNXM10775; metacycM:BCAA-dehydrogenase-2MB-DH-lipoyl), C20H36N2O3S2*2, charge 0, SMILES [*]CC(=O)[C@H](CCCCNC(=O)CCCCC(S)CCSC(=O)C(C)CC)N[*]
- CO2 (MNXM13; chebi:16526), CO2, charge 0, SMILES O=C=O
- (S)-3-methyl-2-oxopentanoate (MNXM1363845; chebi:35146), C6H9O3, charge -1, SMILES CC[C@H](C)C(=O)C(=O)[O-]
- H(+) (MNXM1; mnx:PROTON), H, charge 1, SMILES [H+]
- a [BCAA dehydrogenase E2 protein] N6-lipoyl-L-lysine (MNXM727567; metacycM:BCAA-dehydrogenase-lipoyl), C15H26N2O2S2*2, charge 0, SMILES [*]CC(=O)[C@H](CCCCNC(=O)CCCC[C@H]1CCSS1)N[*]
EC numbers: 1.2.4.4 (3-methyl-2-oxobutanoate dehydrogenase (2-methylpropanoyl-transferring))

The same reaction in each source database:
- MetaCyc METHYLVALERATE-RXN (3-methyl-2-oxobutanoate dehydrogenase [(S)-2-methylbutanoyl-transferring); 3-methyl-2-oxobutanoate:[dihydrolipoyllysine-residue (2-methylpropanoyl)transferase]-lipoyllysine 2-oxidoreductase (decarboxylating, acceptor-2-methylpropanoylating)): (3S)-3-methyl-2-oxopentanoate + a [BCAA dehydrogenase E2 protein] N6-lipoyl-L-lysine + H+ <=> an [apo BCAA dehydrogenase E2 protein] N6-S-[2-methylbutanoyl]dihydrolipoyl-L-lysine + CO2
